3,5-bis(2-fluorobenzylidene)piperidin-4-one
organism not stated, Comparative Toxicogenomics Database, MeSH C524042

Effects on cell and tissue processes:
- 3,5-bis(2-fluorobenzylidene)piperidin-4-one affects negative regulation of NF-kappaB transcription factor activity (PMID 24028651)
